Relations of Homo sapiens PANX1 in PhosphoSitePlus, through Pathway Commons

PANX1 has its phosphorylation controlled by PRKCA [PMID 30814251, 35563450]; SRC [PMID 30814251, 35563450].